Organism: Homo sapiens

Regulation collected from pathway and interaction resources:
- CDK9 (Cyclin-dependent kinase 9) acts on [this gene product] [HPRD, PhosphoPoint; PMID 10617616, 11145967, 11278802, 11572868, 11884399, 12052871, 15009212]
- MYC (Myc proto-oncogene protein) activates [this gene product] [SPIKE; PMID 17093053]
- AR (Androgen receptor) regulates transcription of [this gene product] [HTRIdb; PMID 20610535]
- hsa-miR-100 targets the mRNA of [this gene product] [miRTarBase; PMID 21643017]
- hsa-miR-181a-5p targets the mRNA of [this gene product] [miRTarBase; PMID 25174404]
- hsa-miR-99a targets the mRNA of [this gene product] [miRTarBase; PMID 24191888]
- Binding partners, no direction known: CDCA3 [HINT, HuRI, IntAct; PMID 27880917, 33961781, 32296183]; MBP [HINT, HuRI; PMID 33961781]

Intercellular roles and location: intracellular

Target: CTDSPL
Identifier: O15194
Protein name: CTD small phosphatase-like protein